Relations of Homo sapiens GMPR2 in Comparative Toxicogenomics Database, through Pathway Commons
This database curates links between chemicals and genes. Its gene-to-gene pairs are inferred by rule, often only because both genes are linked to the same chemical, so the cited papers may not show a direct effect.

GMPR2 has its expression controlled by INS [PMID 28628672].
GMPR2 is affected by 2,2',4,4'-Tetrabromodiphenyl ether [PMID 31675489]; 2,4,6-tribromophenol [PMID 31675489]; 2-methylcholine [PMID 21179406]; 3,3',5,5'-tetrabromobisphenol A [PMID 31675489]; 3-isobutyl-1-methyl-7H-xanthine [PMID 28628672]; FR900359 [PMID 37730182]; Selenium [PMID 19244175]; acrolein [PMID 32699268, 32845096]; aflatoxin B1 [PMID 27153756]; alpha-pinene [PMID 32699268]; bisphenol A [PMID 21786754, 28628672, 30903817, 31675489, 33376534]; carbamazepine [PMID 25979313]; cisplatin [PMID 27594783]; copper(II) sulfate [PMID 19549813]; cyclosporin A [PMID 25562108]; deguelin [PMID 33512557]; dexamethasone [PMID 28628672]; dicrotophos [PMID 28302478]; doxorubicin [PMID 29803840]; indometacin [PMID 28628672]; ivermectin [PMID 32959892]; methylmercury chloride [PMID 23458150, 28001369]; ozone [PMID 32699268, 32845096]; paracetamol [PMID 29067470]; tert-butyl hydroperoxide [PMID 15336504].
GMPR2 is affected by volatile organic compound [PMID 32699268].